Organism: Mus musculus
Source: miRTarBase
Content: experimentally tested microRNA to target interactions; genes are those of the organism named

Weak evidence from HITS-CLIP聽, PMID 24038734 (1):
Vmp1

microRNA: hsa-miR-505-3p
